MNXR171411: reaction in the MetaNetX namespace

Reaction: O-decanoyl-L-seryl-[protein] + CoA = L-seryl-[protein] + decanoyl-CoA
Not balanced or not checked.
Compounds:
- O-decanoyl-L-seryl-[protein] (MNXM1091091; rheaG:15486)
- CoA (MNXM727276; chebi:57287), C21H32N7O16P3S, charge -4, SMILES CC(C)(COP(=O)([O-])OP(=O)([O-])OC[C@H]1O[C@@H](N2C=NC3=C2N=CN=C3N)[C@H](O)[C@@H]1OP(=O)([O-])[O-])[C@@H](O)C(=O)NCCC(=O)NCCS
- L-seryl-[protein] (MNXM1091328; rheaG:9863)
- decanoyl-CoA (MNXM1092836; chebi:61430), C31H50N7O17P3S, charge -4, SMILES CCCCCCCCCC(=O)SCCNC(=O)CCNC(=O)[C@H](O)C(C)(C)COP(=O)([O-])OP(=O)([O-])OC[C@H]1O[C@@H](N2C=NC3=C2N=CN=C3N)[C@H](O)[C@@H]1OP(=O)([O-])[O-]

The same reaction in each source database:
- Rhea 59972: decanoyl-CoA + L-seryl-[protein] = O-decanoyl-L-seryl-[protein] + CoA
